RE1-silencing transcription factor
KEGG ortholog K09222
Symbol: REST

Pathways:
Signaling pathways regulating pluripotency of stem cells (map04550)
Huntington disease (map05016)

Diseases:
Deafness, autosomal dominant (H00604)
Hereditary gingival fibromatosis (H01250)
Nephroblastoma (H02301)

Functional classification:
KEGG Orthology (KO) > Brite Hierarchies > Protein families: genetic information processing > Transcription factors
KEGG Orthology (KO) > Brite Hierarchies > Protein families: genetic information processing > Chromosome and associated proteins
Transcription factors > Eukaryotic type > Zinc finger > Cys2His2 others
Chromosome and associated proteins > Eukaryotic type > Histone modification proteins > HDAC complexes > REST complex

Genes in model organisms:
Homo sapiens (human): REST
Mus musculus (house mouse): Rest
Rattus norvegicus (rat): Rest
Danio rerio (zebrafish): rest

References:
Chong JA et al. REST: a mammalian silencer protein that restricts sodium channel gene expression to neurons. Cell 80:949-57 (1995) PMID:7697725
Scholl T et al. A zinc finger protein that represses transcription of the human MHC class II gene, DPA. J Immunol 156:1448-57 (1996) PMID:8568247
